MNXR94717: 1-alpha,24R,25-Vitamin D-hydroxylase (D3)

Reaction: calcitetrol + NADP(+) + H2O = calcitriol + H(+) + O2 + NADPH
Mass and charge balanced.
Compounds:
- calcitetrol (MNXM1104507; chebi:47799), C27H44O4, charge 0, SMILES C=C1/C(=C\C=C2/CCC[C@]3(C)[C@@H]([C@H](C)CC[C@@H](O)C(C)(C)O)CC[C@@H]23)C[C@@H](O)C[C@@H]1O
- NADP(+) (MNXM5; chebi:58349), C21H25N7O17P3, charge -3, SMILES NC(=O)C1=CC=C[N+]([C@@H]2O[C@H](COP(=O)([O-])OP(=O)([O-])OC[C@H]3O[C@@H](N4C=NC5=C4N=CN=C5N)[C@H](OP(=O)([O-])[O-])[C@@H]3O)[C@@H](O)[C@H]2O)=C1
- H2O (WATER; mnx:WATER), H2O, charge 0, SMILES [H]O[H]
- calcitriol (MNXM1370932; chebi:17823), C27H44O3, charge 0, SMILES C=C1/C(=C\C=C2/CCC[C@]3(C)[C@@H]([C@H](C)CCCC(C)(C)O)CC[C@@H]23)C[C@@H](O)C[C@@H]1O
- H(+) (MNXM1; mnx:PROTON), H, charge 1, SMILES [H+]
- O2 (MNXM735438; chebi:15379), O2, charge 0, SMILES O=O
- NADPH (MNXM738702; chebi:57783), C21H26N7O17P3, charge -4, SMILES NC(=O)C1=CN([C@@H]2O[C@H](COP(=O)([O-])OP(=O)([O-])OC[C@H]3O[C@@H](N4C=NC5=C4N=CN=C5N)[C@H](OP(=O)([O-])[O-])[C@@H]3O)[C@@H](O)[C@H]2O)C=CC1

The same reaction in each source database:
- BiGG 1a_25VITD3Hm (1-alpha,24R,25-Vitamin D-hydroxylase (D3)): H2O H2O + Nicotinamide adenine dinucleotide phosphate + 1-alpha,24R,25-Trihydroxyvitamin D3 = H+ + Nicotinamide adenine dinucleotide phosphate - reduced + O2 O2 + 1-alpha,25-Dihydroxyvitamin D3
- VMH 1a_25VITD3Hm: O2 + h + Nicotinamide adenine dinucleotide phosphate - reduced + calcitriol => Water + Nicotinamide adenine dinucleotide phosphate + calcitetrol
